One lipid class (a kind of alpha-N-glycoloylneuraminosyl-(2->3)-beta-D-galactosyl-(1->3)-N-acetyl-beta-D-galactosaminyl-(1->4)-beta-D-galactosyl-(1->4)-beta-D-glucosyl-(11')-ceramide(1-)), from SwissLipids.
SMILES: O[C@H]1[C@H]([C@H](O[C@H]([C@@H]1O)O[C@@H]2[C@H](O[C@@H](OC[C@@H]([C@@H](CCCCCCCCCCCCCCC)O)NC(*)=O)[C@@H]([C@H]2O)O)CO)CO)O[C@H]3[C@@H]([C@H]([C@@H](O)[C@H](O3)CO)O[C@H]4[C@@H]([C@@H](O[C@]5(O[C@]([C@@H]([C@H](C5)O)NC(CO)=O)([C@@H]([C@H](O)CO)O)[H])C([O-])=O)[C@H]([C@H](O4)CO)O)O)NC(C)=O

Together, these records describe Ganglioside GM1b(NeuGc)(d18:0).